[histone H4]-lysine20 N-methyltransferase PRDM6
KEGG ortholog K20795
Symbol: PRDM6
EC: 2.1.1.361

[Reactions catalysed]
Protein lysine + S-Adenosyl-L-methionine <=> Protein N6-methyl-L-lysine + S-Adenosyl-L-homocysteine (R03875)

[Pathways]
Lysine degradation (map00310)
Metabolic pathways (map01100)

[Diseases]
Patent ductus arteriosus (H01630)

[Functional classification]
KEGG Orthology (KO) > Brite Hierarchies > Protein families: genetic information processing > Transcription factors
KEGG Orthology (KO) > Brite Hierarchies > Protein families: genetic information processing > Chromosome and associated proteins
Enzymes > 2. Transferases > 2.1  Transferring one-carbon groups > 2.1.1  Methyltransferases > 2.1.1.361  [histone H4]-lysine20 N-methyltransferase
Transcription factors > Eukaryotic type > Zinc finger > Cys2His2 PRDM
Chromosome and associated proteins > Eukaryotic type > Histone modification proteins > HMTs (histone methyltransferases) > HKMTs (histone lysine methyltransferases)

[Genes in model organisms]
Homo sapiens (human): PRDM6
Mus musculus (house mouse): Prdm6
Rattus norvegicus (rat): Prdm6
Danio rerio (zebrafish): prdm6

[Cross-references]
GO: 0042799

[References]
Jiang GL and Huang S. The yin-yang of PR-domain family genes in tumorigenesis. Histol Histopathol 15:109-17 (2000) doi:10.14670/HH-15.109
